iCstr1116FB23 (BioModels MODEL2304270004): Tryptophan metabolism
Organism: Corynebacterium striatum
6 reactions and 11 genes.

reaction | equation | compartment | EC | gene rule | PMID
ACACT1r: Acetyl-CoA C-acetyltransferase | 2 Acetyl-CoA <=> Acetoacetyl-CoA + CoA | default | 2.3.1.9 | I6I73_08325 or I6I73_03375 or I6I73_04590 | -
HACD1: 3-hydroxyacyl-CoA dehydrogenase (acetoacetyl-CoA) | Acetoacetyl-CoA + H+ + NADH <=> (S)-3-Hydroxybutanoyl-CoA + NAD+ | default | 1.1.1.35 | I6I73_08315 or I6I73_03340 | -
ECOAH1: 3-hydroxyacyl-CoA dehydratase (3-hydroxybutanoyl-CoA) | (S)-3-Hydroxybutanoyl-CoA <=> Crotonoyl-CoA + H2O | default | 4.2.1.150, 4.2.1.17, 4.2.1.55 | I6I73_08330 or I6I73_03365 | -
HACD1i: 3-hydroxyacyl-CoA dehydrogenase (acetoacetyl-CoA) | (S)-3-Hydroxybutanoyl-CoA + NAD+ => Acetoacetyl-CoA + H+ + NADH | default | 1.1.1.35 | I6I73_08315 or I6I73_03340 | -
INDPYRD: Indole 3 pyruvate decarboxylase | H+ + Indolepyruvate <=> CO2 + Indole 3 acetaldehyde | default | 4.1.1.43, 4.1.1.74 | I6I73_06965 or I6I73_10830 | -
ALDD20x: Aldehyde dehydrogenase (indole-3-acetaldehyde, NAD) | H2O + Indole 3 acetaldehyde + NAD+ => 2 H+ + Indole 3 acetate + NADH | default | 1.2.1.3 | I6I73_08100 or I6I73_09120 | -

Genes: I6I73_08325, I6I73_03375, I6I73_04590, I6I73_08100, I6I73_09120, I6I73_08330, I6I73_03365, I6I73_08315, I6I73_03340, I6I73_06965, I6I73_10830